# TEX9
Organism: Homo sapiens
Identifier: Q8N6V9
Protein name: Testis-expressed protein 9

Regulation collected from pathway and interaction resources:
1. AR (Androgen receptor) regulates transcription of TEX9 [HTRIdb; PMID 20610535]
2. Binding partners, no direction known: CCDC112 [HINT, HPRD, IntAct, SPIKE; PMID 33961781, 16189514, 17145710]; KDM1A [HuRI, IntAct; PMID 23455924, 32296183]; NOL4 [HINT, HuRI; PMID 33961781]

Intercellular roles and location: intracellular